Caption: Schematic diagram of the anthocyanin biosynthesis pathway in plants. The pathway is divided into three primary stages: (1) the early stage of anthocyanin synthesis, including the formation of precursors such as phenylalanine and the conversion to chalcones. (2) the intermediate stage, where chalcones are transformed into flavanones and further modified into dihydroflavonols. (3) the final stage, where dihydroflavonols are converted into anthocyanidins, the core structures of anthocyanins. Additionally, the figure illustrates the vacuolar transport and storage of anthocyanins, a critical step ensuring their accumulation in plant tissues. Abbreviations: PAL, phenylalanine ammonia-lyase; C4H, cinnamate 4-hydroxylase; 4CL, 4-coumarate: CoA ligase; CHS, chalcone synthase; CHI, chalcone isomerase; F3H, flavanone 3-hydroxylase; F3′H, flavonoid 3′-hydroxylase; F3′5′H, flavonoid 3′, 5′-hydroxylase; DFR, dihydroflavonol 4-reductase; ANS, anthocyanidin synthetase; UFGT, uridine diphosphate-glucose: flavonoid-3-O-glucosyltransferase; ER, endoplasmic reticulum; GST, Glutathione S-transferases
Paper: Recent progress in unraveling the molecular mechanisms of anthocyanin biosynthesis and regulation in tomato. Yuanyuan Kong, et al. Hortic Res. 2026 Jun;13(6). PMC13246270, F1
Pathway figure: Anthocyanin biosynthesis pathway in plants
